sphingolipid biosynthesis (plants)

Organism: Arabidopsis thaliana
Source: AraCyc 15.0

Reaction steps:
1. H+ + L-serine + palmitoyl-CoA => CO2 + 3-dehydrosphinganine + coenzyme A (EC 2.3.1.50; SERINE-C-PALMITOYLTRANSFERASE-RXN)
   enzyme: serine C-palmitoyltransferase, encoded by AT3G48780.1; evidence: computational, experimental, PMID 18208516
   enzyme: serine palmitoyltransferase, encoded by AT4G36480.1 + AT5G23670.1; located in endoplasmic reticulum membrane; evidence: experimental, PMID 11726713
   enzyme: serine C-palmitoyltransferase, encoded by AT1G06515.1, AT3G48790.1; evidence: computational
   enzyme: serine C-palmitoyltransferase, encoded by AT4G36480.1; evidence: computational, experimental, PMID 17194770
2. H+ + NADPH + 3-dehydrosphinganine => D-erythro-sphinganine + NADP+ (EC 1.1.1.102; 3-DEHYDROSPHINGANINE-REDUCTASE-RXN)
   enzyme: 3-ketodihydrosphinganine (C18) reductase, encoded by TSC10A (AT3G06060.1); located in endoplasmic reticulum membrane; evidence: experimental, PMID 21421810
   enzyme: AT3G06060.1, encoded by TSC10A (AT3G06060.1); located in endoplasmic reticulum membrane; evidence: computational
   enzyme: 3-ketodihydrosphinganine reductase, encoded by TSC10A (AT3G06060.1); located in endoplasmic reticulum membrane; evidence: experimental, PMID 21421810. Note: Based on assays performed using HA-tagged TSC10A present in yeast microsomes, the specific activity of this enzyme appears to be ~85 μmol mg^-1 min^-1 [PMID 21421810].
   enzyme: AT5G19200.1, encoded by TSC10B (AT5G19200.1); located in endoplasmic reticulum membrane; evidence: computational
   enzyme: 3-ketodihydrosphingosine reductase, encoded by AT3G06060.2; evidence: computational
   enzyme: 3-ketodihydrosphinganine reductase, encoded by TSC10B (AT5G19200.1); located in endoplasmic reticulum membrane; evidence: experimental, PMID 21421810. Note: Based on assays performed using HA-tagged TSC10B present in yeast microsomes, the specific activity of this enzyme appears to be ~500 μmol mg^-1 min^-1 [PMID 21421810].
3. D-erythro-sphinganine + a long-chain acyl-CoA => a dihydroceramide + coenzyme A + H+ (EC 2.3.1; RXN-7792)
   no enzyme is linked to this step in the database
4. a dihydroceramide + a sterol 3-glucoside => a β-D-glucosyl-N-acylsphinganine + a sterol (EC 2.4.1; RXN-7801)
   no enzyme is linked to this step in the database
5. UDP-α-D-glucose + a dihydroceramide => a β-D-glucosyl-N-acylsphinganine + UDP + H+ (EC 2.4.1.80; RXN-7793)
   enzyme: ceramide glucosyltransferase, encoded by AT2G19880.2; evidence: computational
   follows step 3
6. a β-D-glucosyl-N-acylsphinganine + oxygen + 2 ferrocytochrome b5 + 2 H+ => a β-D-glucosyl-N-acylsphingosine + 2 ferricytochrome b5 + 2 H2O (EC 1.14.19.17; RXN-11341)
   enzyme: sphingolipid δ4 desaturase, encoded by AT4G04930.1; evidence: experimental, PMID 18978071. Note: The following genetic evidence indicated that the Arabidopsis gene At4G04930 encodes a sphingolipid delta4 desaturase. First, At4G04930 was able to complement a year P. pastoris sphingolipid delta4 desaturase knock-out mutant. Second, floral tissues of Arabidopsis At4G04930 knock-out mutants were completely devoid of delta4 desaturated long chain bases in glucosylceramides, when compared to the wild type. The enzyme has not been characterized biochemically.
   follows step 4
7. a dihydroceramide + oxygen + 2 ferrocytochrome b5 + 2 H+ => a phytoceramide + H2O + 2 ferricytochrome b5 (EC 1.14.18.5; RXN-14250)
   enzyme: sphingolipid 4-monooxygenase, encoded by AT1G69640.1, AT1G14290.1
   follows step 3
8. a phytoceramide + oxygen + 2 ferrocytochrome b5 + 2 H+ => an (8E)-4-hydroxysphing-8-enine ceramide + 2 ferricytochrome b5 + 2 H2O (EC 1.14.19.29; RXN-7798)
   enzyme: sphingolipid long-chain base delta 8 desaturase, encoded by AT3G61580.1; evidence: experimental
9. a dihydroceramide + ATP => a dihydroceramide 1-phosphate + ADP + H+ (EC 2.7.1.138; RXN-7799)
   enzyme: ceramide kinase, encoded by AT5G51290.1; activated by Ca2+; evidence: experimental, PMID 14563678. Note: In vitro assay of the purified recombinant ceramide kinase showed that short chain ceramides (C6 and C8) are the effective substrates, whereas naturally occurring ceramides are not. The Km for C8 ceramide is 24.4 uM.
   follows step 3
10. a dihydroceramide + oxygen + 2 ferrocytochrome b5 + 2 H+ => a (2'R)-2'-hydroxydihydroceramide + 2 ferricytochrome b5 + H2O (EC 1.14.18.7; RXN-7796)
   enzyme: sphingolipid fatty acid alpha-hydroxylase, encoded by AT4G20870.1; located in endoplasmic reticulum; evidence: experimental, PMID 19054355
   enzyme: sphingolipid very long chain fatty acid α-hydroxylase, encoded by AT2G34770.1; evidence: experimental
   follows step 3
11. a 1-phosphatidyl-1D-myo-inositol + a dihydroceramide => an inositolphosphodihydroceramide + a 1,2-diacyl-sn-glycerol (EC 2.7.1; RXN-7795)
   enzyme: inositolphosphorylceramide synthase, encoded by AT2G29525.1, AT3G54020.1; evidence: computational
   enzyme: inositolphosphorylceramide synthase, encoded by AT2G37940.1; evidence: experimental, PMID 19001565. Note: The Arabidopsis gene At2G37940 (ERH1), encoding an inositolphosphorylceramide synthase (IPCS) was heterologously expressed in a yeast AUR1 mutant (an IPCS knock-out). ERH1 was shown to be able to substitute the yeast AUR1. The enzyme activity of the heterologously expressed ERH1 was further assayed in vitro, using a microsome preparation from the yeast transfromants. IPCS activity was detected with either dihydrosphingosine- or phytosphingosine-containing ceramides as substrates. The enzyme activities with sphingosine-containing ceramides were however very low.   The in planta role of ERH1 was investigated using an Arabidopsis ERH1 knockout mutant. A 50% reduction of IPCS activity was found in the mutant when compared to the wild type. The remaining IPCS activities detected in the mutant could be attributed to the two ERH1 homologs in the Arabidopsis genome, At2G29525 and At3G54020.
   follows step 3
12. D-erythro-sphinganine + ATP => H+ + sphinganine 1-phosphate + ADP (EC 2.7.1.91; SPHINGANINE-KINASE-RXN)
   enzyme: AT4G21534.1, encoded by AT4G21534.1; evidence: computational
   enzyme: sphinganine kinase, encoded by AT4G21540.1; evidence: experimental, PMID 18557834. Note: At4G21540 (SPHK1) was expressed in human embryonic kidney cells. The transformed cell lysates were used in an enzyme assay where a significant higher level of sphingosine kinase activity was detected, comparing to the empty vector control. In addition to sphingosine, SPHK1 was also capable to use other plant long chain sphingoid bases, including phytosphingosine, 4-hydroxy-8-sphingenine, 4,8-sphingadienine and sphinganine.
   follows step 2
13. D-erythro-sphinganine + oxygen + 2 ferrocytochrome b5 + 2 H+ => phytosphingosine + H2O + 2 ferricytochrome b5 (EC 1.14.18.5; RXN3O-1380)
   enzyme: sphinganine 4-hydroxylase, encoded by AT1G14290.1, AT1G69640.1; evidence: experimental, PMID 11297741
   follows step 2

Genes (20): SPT1, LCB1, LCB2, AT1G06515, AT3G48790, TSC10A, TSC10B, AT2G19880, DES-1-LIKE, SBH1, SBH2, SLD1, ACD5, FAH2, FAH1, AtIPCS3, AtIPCS1, AtIPCS2, SPHK2, SPHK1

Identifier: PWY-5129
Synonyms: ceramide biosynthesis (plants)
Pathway class: Sphingolipid Biosynthesis
Evidence: experimental

Summary:
General Background

Sphingolipids are ubiquitous components of eukaryotic cells. They are composed of a long-chain base (amino alcohol), an amide linked fatty acyl chain, and a polar head. The predominant long-chain bases in plants are C18 amino alcohols, with sphinganine, 4-hydroxysphinganine, and 4-hydroxy-8-sphingenine being the prevalent long-chain bases. Whilst, the prevalent long-chain bases of many mammalian sphingolipids, sphingosine (4-sphingenine), is found only in trace amounts in plants. The predominant fatty acyl chains in plants are alpha-hydroxy fatty acids, with saturated C22 to C26 hydroxy fatty acyl chains, especially 2-hydroxylignoceric acid, are the most common ones. Ceramide (without a polar head group), glucosylceramide, and derivatives of inositolphosphorylceramide are the predominant plant sphingolipids. Sphingomyelin, which has phosphocholine as the polar head group and is the major phosphosphingolipid in animals, has not been detected in plants. On the other hand, yeast contains exclusively inositolphosphorylceramides.

Species- and tissue-specific diversity of the long-chain base and fatty acyl chain exists in plant glucosylceramides. In general, seed glucosylceramides are enriched with dihydroxy long-chain bases and C16 to C20 saturated hydroxy fatty acids. In contrast, leaves are enriched with trihydroxy long-chain bases and very long-chain (C20 to C26) saturated and monoenoic hydroxy fatty acids. Monoenoic hydroxyl fatty acids are predominantly found in glucosylceramides from cold hardy crops and Arabidopsis.

It is estimated that sphingolipids account for up to 10% of total lipids in plants. Glucosylceramide is the major sphingolipid. It is a significant lipid component of the plant cell plasma and tonoplast. While our knowledge of sphingolipid functions are mainly learned from studies in mammals and yeast, plant sphingolipids are thought to serve as membrane structural components and signal molecules. 

About This Pathway

Two mechanisms were shown for ceramide formation via condensation of a fatty acyl group with the amino group of a long chain base. One utilizes acyl-CoAs and is catalyzed by sphinganine N-acyltransferase, the other uses free fatty acids by ceramide synthase. The sphinganine N-acyltransferase route is most likely the major route in plants. The relative activity of sphinganine N-acyltransferase using acyl-CoA of varying chain length from 16 to 24 carbons parallel the distribution of fatty acyl chains in glucosylceramides from different plant sources. It suggests that sphinganine N-acyltransferase plays a key role in determining the respective acyl chain composition of naturally occurring plant glucosylceramides. 

Although hydroxylation of the long chain base can occur with free sphinganine, hydroxylation and desaturation of long chain bases, as well as alpha-hydroxylation of fatty acyl chains, occur primarily after the formation of ceramides.
